# [3-methyl-2-oxobutanoate dehydrogenase [lipoamide]] kinase, mitochondrial (gene BCKDK, UniProt O14874, HMDBP01493, locus 16p11.2); also called BCKD-kinase, BCKDHKIN, Branched-chain alpha-ketoacid dehydrogenase kinase

Organism: Homo sapiens
Type: enzyme
EC: 2.7.11.1, 2.7.11.4
Location: Mitochondrion matrix
General function: Involved in ATP binding
Specific function: Catalyzes the phosphorylation and inactivation of the branched-chain alpha-ketoacid dehydrogenase complex, the key regulatory enzyme of the valine, leucine and isoleucine catabolic pathways. Key enzyme that regulate the activity state of the BCKD complex
Domains: BCDHK_Adom3 (PF10436), HATPase_c (PF02518)

## Associated metabolites
2-Ketobutyric acid

## Gene Ontology
Function: two-component sensor activity; protein kinase activity; protein histidine kinase activity; atp binding; adenyl ribonucleotide binding; adenyl nucleotide binding; purine nucleoside binding; nucleoside binding; kinase activity; transferase activity, transferring phosphorus-containing groups; transferase activity; binding; catalytic activity
Process: peptidyl-histidine phosphorylation; protein amino acid phosphorylation; phosphorylation; phosphate metabolic process; phosphorus metabolic process; signal transduction; regulation of cellular process; cellular metabolic process; regulation of biological process; biological regulation; metabolic process

## References
PMID 15489334, PMID 19608861, PMID 18691976, PMID 18220336